Succimer (part 5 of 6)
Mus musculus, Comparative Toxicogenomics Database, MeSH D004113

- [Succimer binds to Magnetite Nanoparticles] which results in increased expression of RASSF4 mRNA (PMID 21641980)
- [Succimer binds to Magnetite Nanoparticles] which results in increased expression of RASSF8 mRNA (PMID 21641980)
- [Succimer binds to Magnetite Nanoparticles] which results in decreased expression of RBBP4 mRNA (PMID 21641980)
- [Succimer binds to Magnetite Nanoparticles] which results in increased expression of RBBP6 mRNA (PMID 21641980)
- [Succimer co-treated with Magnetite Nanoparticles] results in increased expression of RBBP6 mRNA (PMID 26378955)
- [Succimer binds to Magnetite Nanoparticles] which results in decreased expression of RBBP8 mRNA (PMID 21641980)
- [Succimer binds to Magnetite Nanoparticles] which results in decreased expression of RBFOX1 mRNA (PMID 21641980)
- [Succimer binds to Magnetite Nanoparticles] which results in decreased expression of RBL1 mRNA (PMID 21641980)
- [Succimer binds to Magnetite Nanoparticles] which results in decreased expression of RBM25 mRNA (PMID 21641980)
- [Succimer binds to Magnetite Nanoparticles] which results in decreased expression of RBM26 mRNA (PMID 21641980)
- [Succimer co-treated with Magnetite Nanoparticles] results in decreased expression of RBM26 mRNA (PMID 26378955)
- [Succimer binds to Magnetite Nanoparticles] which results in decreased expression of RBM3 mRNA (PMID 21641980)
- [Succimer binds to Magnetite Nanoparticles] which results in decreased expression of RBM39 mRNA (PMID 21641980)
- [Succimer binds to Magnetite Nanoparticles] which results in decreased expression of RBM5 mRNA (PMID 21641980)
- [Succimer co-treated with Magnetite Nanoparticles] results in decreased expression of RBM5 mRNA (PMID 26378955)
- [Succimer binds to Magnetite Nanoparticles] which results in decreased expression of RC3H2 mRNA (PMID 21641980)
- [Succimer co-treated with Magnetite Nanoparticles] affects the expression of RC3H2 mRNA (PMID 26378955)
- [Succimer binds to Magnetite Nanoparticles] which results in increased expression of RCAN1 mRNA (PMID 21641980)
- [Succimer co-treated with Magnetite Nanoparticles] results in increased expression of RCN2 mRNA (PMID 26378955)
- [Succimer binds to Magnetite Nanoparticles] which results in increased expression of REEP3 mRNA (PMID 21641980)
- [Succimer binds to Magnetite Nanoparticles] which results in increased expression of RELB mRNA (PMID 21641980)
- [Succimer co-treated with Magnetite Nanoparticles] results in decreased expression of REST mRNA (PMID 26378955)
- [Succimer binds to Magnetite Nanoparticles] which results in decreased expression of REV3L mRNA (PMID 21641980)
- [Succimer co-treated with Magnetite Nanoparticles] results in decreased expression of REV3L mRNA (PMID 26378955)
- [Succimer binds to Magnetite Nanoparticles] which results in increased expression of RFTN2 mRNA (PMID 21641980)
- [Succimer binds to Magnetite Nanoparticles] which results in decreased expression of RFX7 mRNA (PMID 21641980)
- [Succimer binds to Magnetite Nanoparticles] which results in increased expression of RGS16 mRNA (PMID 21641980)
- [Succimer co-treated with Magnetite Nanoparticles] results in increased expression of RGS16 mRNA (PMID 26378955)
- [Succimer binds to Magnetite Nanoparticles] which results in increased expression of RGS18 mRNA (PMID 21641980)
- [Succimer binds to Magnetite Nanoparticles] which results in increased expression of RHOC mRNA (PMID 21641980)
- [Succimer binds to Magnetite Nanoparticles] which results in decreased expression of RHOF mRNA (PMID 21641980)
- [Succimer binds to Magnetite Nanoparticles] which results in increased expression of RHOF mRNA (PMID 21641980)
- [Succimer binds to Magnetite Nanoparticles] which results in decreased expression of RHOQ mRNA (PMID 21641980)
- [Succimer co-treated with Magnetite Nanoparticles] results in increased expression of RHOV mRNA (PMID 26378955)
- [Succimer binds to Magnetite Nanoparticles] which results in decreased expression of RIF1 mRNA (PMID 21641980)
- [Succimer binds to Magnetite Nanoparticles] which results in increased expression of RIGI mRNA (PMID 21641980)
- [Succimer co-treated with Magnetite Nanoparticles] results in increased expression of RIGI mRNA (PMID 26378955)
- [Succimer binds to Magnetite Nanoparticles] which results in increased expression of RILPL2 mRNA (PMID 21641980)
- [Succimer binds to Magnetite Nanoparticles] which results in increased expression of RIMS2 mRNA (PMID 21641980)
- [Succimer co-treated with Magnetite Nanoparticles] results in increased expression of RIMS2 mRNA (PMID 26378955)
- [Succimer binds to Magnetite Nanoparticles] which results in decreased expression of RIN1 mRNA (PMID 21641980)
- [Succimer binds to Magnetite Nanoparticles] which results in decreased expression of RMND1 mRNA (PMID 21641980)
- [Succimer binds to Magnetite Nanoparticles] which results in decreased expression of RMND5A mRNA (PMID 21641980)
- [Succimer co-treated with Magnetite Nanoparticles] results in decreased expression of RMND5A mRNA (PMID 26378955)
- [Succimer co-treated with Magnetite Nanoparticles] results in increased expression of RNASE1 mRNA (PMID 26378955)
- [Succimer binds to Magnetite Nanoparticles] which results in decreased expression of RNASE4 mRNA (PMID 21641980)
- [Succimer co-treated with Magnetite Nanoparticles] results in increased expression of RNF122 mRNA (PMID 26378955)
- [Succimer binds to Magnetite Nanoparticles] which results in decreased expression of RNF144B mRNA (PMID 21641980)
- [Succimer co-treated with Magnetite Nanoparticles] affects the expression of RNF144B mRNA (PMID 26378955)
- [Succimer binds to Magnetite Nanoparticles] which results in increased expression of RNF183 mRNA (PMID 21641980)
- [Succimer co-treated with Magnetite Nanoparticles] results in increased expression of RNF183 mRNA (PMID 26378955)
- [Succimer binds to Magnetite Nanoparticles] which results in increased expression of RNF19B mRNA (PMID 21641980)
- [Succimer co-treated with Magnetite Nanoparticles] results in increased expression of RNF19B mRNA (PMID 26378955)
- [Succimer co-treated with Magnetite Nanoparticles] results in decreased expression of RNF24 mRNA (PMID 26378955)
- [Succimer co-treated with Magnetite Nanoparticles] results in decreased expression of RNF38 mRNA (PMID 26378955)
- [Succimer co-treated with Magnetite Nanoparticles] results in increased expression of RNF39 mRNA (PMID 26378955)
- [Succimer co-treated with Magnetite Nanoparticles] results in decreased expression of RNF6 mRNA (PMID 26378955)
- [Succimer co-treated with Magnetite Nanoparticles] affects the expression of RO60 mRNA (PMID 26378955)
- [Succimer co-treated with Magnetite Nanoparticles] results in decreased expression of ROCK1 mRNA (PMID 26378955)
- [Succimer binds to Magnetite Nanoparticles] which results in decreased expression of RP2 mRNA (PMID 21641980)
- [Succimer binds to Magnetite Nanoparticles] which results in decreased expression of RPL30 mRNA (PMID 21641980)
- [Succimer binds to Magnetite Nanoparticles] which results in decreased expression of RPL5 mRNA (PMID 21641980)
- [Succimer binds to Magnetite Nanoparticles] which results in decreased expression of RPS17 mRNA (PMID 21641980)
- [Succimer binds to Magnetite Nanoparticles] which results in decreased expression of RPS24 mRNA (PMID 21641980)
- [Succimer binds to Magnetite Nanoparticles] which results in increased expression of RPS6KA2 mRNA (PMID 21641980)
- [Succimer binds to Magnetite Nanoparticles] which results in decreased expression of RPS6KA5 mRNA (PMID 21641980)
- [Succimer binds to Magnetite Nanoparticles] which results in decreased expression of RPS6KB1 mRNA (PMID 21641980)
- [Succimer binds to Magnetite Nanoparticles] which results in increased expression of RSAD2 mRNA (PMID 21641980)
- [Succimer co-treated with Magnetite Nanoparticles] results in increased expression of RSAD2 mRNA (PMID 26378955)
- [Succimer binds to Magnetite Nanoparticles] which results in decreased expression of RSC1A1 mRNA (PMID 21641980)
- [Succimer co-treated with Magnetite Nanoparticles] results in decreased expression of RSF1 mRNA (PMID 26378955)
- [Succimer binds to Magnetite Nanoparticles] which results in decreased expression of RSRC2 mRNA (PMID 21641980)
- [Succimer binds to Magnetite Nanoparticles] which results in increased expression of RTEL1 mRNA (PMID 21641980)
- [Succimer co-treated with Magnetite Nanoparticles] results in increased expression of RTEL1 mRNA (PMID 26378955)
- [Succimer binds to Magnetite Nanoparticles] which results in decreased expression of RTN4 mRNA (PMID 21641980)
- [Succimer binds to Magnetite Nanoparticles] which results in increased expression of RTP4 mRNA (PMID 21641980)
- [Succimer binds to Magnetite Nanoparticles] which results in decreased expression of RUFY3 mRNA (PMID 21641980)
- [Succimer binds to Magnetite Nanoparticles] which results in decreased expression of RUNX2 mRNA (PMID 21641980)
- [Succimer co-treated with Magnetite Nanoparticles] results in decreased expression of RUNX2 mRNA (PMID 26378955)
- [Succimer binds to Magnetite Nanoparticles] which results in decreased expression of S100A10 mRNA (PMID 21641980)
- [Succimer binds to Magnetite Nanoparticles] which results in increased expression of SAA3 mRNA (PMID 21641980)
- [Succimer binds to Magnetite Nanoparticles] which results in decreased expression of SACM1L mRNA (PMID 21641980)
- [Succimer binds to Magnetite Nanoparticles] which results in decreased expression of SACS mRNA (PMID 21641980)
- [Succimer binds to Magnetite Nanoparticles] which results in increased expression of SAMD9L mRNA (PMID 21641980)
- [Succimer binds to Magnetite Nanoparticles] which results in decreased expression of SAP18 mRNA (PMID 21641980)
- [Succimer binds to Magnetite Nanoparticles] which results in increased expression of SAPCD1 mRNA (PMID 21641980)
- [Succimer binds to Magnetite Nanoparticles] which results in increased expression of SASH3 mRNA (PMID 21641980)
- [Succimer binds to Magnetite Nanoparticles] which results in decreased expression of SC5D mRNA (PMID 21641980)
- [Succimer co-treated with Magnetite Nanoparticles] results in decreased expression of SCAPER mRNA (PMID 26378955)
- [Succimer binds to Magnetite Nanoparticles] which results in decreased expression of SCD2 mRNA (PMID 21641980)
- [Succimer binds to Magnetite Nanoparticles] which results in increased expression of SCIN mRNA (PMID 21641980)
- [Succimer binds to Magnetite Nanoparticles] which results in decreased expression of SCYL3 mRNA (PMID 21641980)
- [Succimer binds to Magnetite Nanoparticles] which results in increased expression of SDC3 mRNA (PMID 21641980)
- [Succimer binds to Magnetite Nanoparticles] which results in increased expression of SDC4 mRNA (PMID 21641980)
- [Succimer binds to Magnetite Nanoparticles] which results in decreased expression of SELENBP1 mRNA (PMID 21641980)
- [Succimer binds to Magnetite Nanoparticles] which results in decreased expression of SELENOW mRNA (PMID 21641980)
- [Succimer binds to Magnetite Nanoparticles] which results in increased expression of SEMA3E mRNA (PMID 21641980)
- [Succimer binds to Magnetite Nanoparticles] which results in decreased expression of SEMA4A mRNA (PMID 21641980)
- [Succimer binds to Magnetite Nanoparticles] which results in increased expression of SEMA4C mRNA (PMID 21641980)
- [Succimer binds to Magnetite Nanoparticles] which results in increased expression of SEMA4G mRNA (PMID 21641980)
- [Succimer binds to Magnetite Nanoparticles] which results in decreased expression of SEMA5A mRNA (PMID 21641980)
- [Succimer binds to Magnetite Nanoparticles] which results in increased expression of SEMA7A mRNA (PMID 21641980)
- [Succimer binds to Magnetite Nanoparticles] which results in decreased expression of SENP7 mRNA (PMID 21641980)
- [Succimer co-treated with Magnetite Nanoparticles] results in decreased expression of SENP7 mRNA (PMID 26378955)
- [Succimer binds to Magnetite Nanoparticles] which results in decreased expression of SERBP1 mRNA (PMID 21641980)
- [Succimer binds to Magnetite Nanoparticles] which results in increased expression of SERINC2 mRNA (PMID 21641980)
- [Succimer binds to Magnetite Nanoparticles] which results in decreased expression of SERINC3 mRNA (PMID 21641980)
- [Succimer co-treated with Magnetite Nanoparticles] results in decreased expression of SERPINA7 mRNA (PMID 26378955)
- [Succimer co-treated with Magnetite Nanoparticles] results in decreased expression of SERPINB12 mRNA (PMID 26378955)
- [Succimer binds to Magnetite Nanoparticles] which results in increased expression of SERPINB1B mRNA (PMID 21641980)
- [Succimer co-treated with Magnetite Nanoparticles] results in increased expression of SERPINB1B mRNA (PMID 26378955)
- [Succimer co-treated with Magnetite Nanoparticles] results in increased expression of SERPINB5 mRNA (PMID 26378955)
- [Succimer binds to Magnetite Nanoparticles] which results in increased expression of SERPINB6B mRNA (PMID 21641980)
- [Succimer co-treated with Magnetite Nanoparticles] results in increased expression of SERPINB6B mRNA (PMID 26378955)
- [Succimer binds to Magnetite Nanoparticles] which results in decreased expression of SERPINB8 mRNA (PMID 21641980)
- [Succimer co-treated with Magnetite Nanoparticles] results in decreased expression of SERPINB8 mRNA (PMID 26378955)
- [Succimer binds to Magnetite Nanoparticles] which results in increased expression of SERPINB9 mRNA (PMID 21641980)
- [Succimer co-treated with Magnetite Nanoparticles] results in increased expression of SERPINB9 mRNA (PMID 26378955)
- [Succimer binds to Magnetite Nanoparticles] which results in increased expression of SERPINB9B mRNA (PMID 21641980)
- [Succimer co-treated with Magnetite Nanoparticles] results in increased expression of SERPINB9B mRNA (PMID 26378955)
- [Succimer co-treated with Magnetite Nanoparticles] results in decreased expression of SERPIND1 mRNA (PMID 26378955)
- [Succimer binds to Magnetite Nanoparticles] which results in increased expression of SERPINE1 mRNA (PMID 21641980)
- [Succimer co-treated with Magnetite Nanoparticles] results in increased expression of SERPINE1 mRNA (PMID 26378955)
- [Succimer binds to Magnetite Nanoparticles] which results in decreased expression of SESN1 mRNA (PMID 21641980)
- [Succimer binds to Magnetite Nanoparticles] which results in increased expression of SETD4 mRNA (PMID 21641980)
- [Succimer binds to Magnetite Nanoparticles] which results in decreased expression of SFI1 mRNA (PMID 21641980)
- [Succimer binds to Magnetite Nanoparticles] which results in decreased expression of SFPQ mRNA (PMID 21641980)
- [Succimer binds to Magnetite Nanoparticles] which results in decreased expression of SFRS3 mRNA (PMID 21641980)
- [Succimer binds to Magnetite Nanoparticles] which results in decreased expression of SH3GLB1 mRNA (PMID 21641980)
- [Succimer binds to Magnetite Nanoparticles] which results in increased expression of SIK3 mRNA (PMID 21641980)
- [Succimer binds to Magnetite Nanoparticles] which results in decreased expression of SKIL mRNA (PMID 21641980)
- [Succimer binds to Magnetite Nanoparticles] which results in increased expression of SLC11A1 mRNA (PMID 21641980)
- [Succimer co-treated with Magnetite Nanoparticles] results in increased expression of SLC11A1 mRNA (PMID 26378955)
- [Succimer binds to Magnetite Nanoparticles] which results in increased expression of SLC11A2 mRNA (PMID 21641980, 23086747)
- [Succimer co-treated with Magnetite Nanoparticles] results in increased expression of SLC11A2 mRNA (PMID 26378955)
- [Succimer binds to Magnetite Nanoparticles] which results in increased expression of SLC15A3 mRNA (PMID 21641980)
- [Succimer binds to Magnetite Nanoparticles] which results in decreased expression of SLC16A12 mRNA (PMID 23086747)
- [Succimer binds to Magnetite Nanoparticles] which results in decreased expression of SLC16A4 mRNA (PMID 21641980)
- [Succimer co-treated with Magnetite Nanoparticles] results in decreased expression of SLC1A4 mRNA (PMID 26378955)
- [Succimer binds to Magnetite Nanoparticles] which results in increased expression of SLC20A2 mRNA (PMID 21641980)
- [Succimer binds to Magnetite Nanoparticles] which results in increased expression of SLC22A4 mRNA (PMID 21641980)
- [Succimer binds to Magnetite Nanoparticles] which results in decreased expression of SLC25A23 mRNA (PMID 21641980, 23086747)
- [Succimer co-treated with Magnetite Nanoparticles] results in decreased expression of SLC25A23 mRNA (PMID 26378955)
- [Succimer binds to Magnetite Nanoparticles] which results in decreased expression of SLC25A26 mRNA (PMID 23086747)
- [Succimer binds to Magnetite Nanoparticles] which results in increased expression of SLC28A2 mRNA (PMID 21641980)
- [Succimer binds to Magnetite Nanoparticles] which results in increased expression of SLC31A2 mRNA (PMID 21641980)
- [Succimer co-treated with Magnetite Nanoparticles] results in increased expression of SLC31A2 mRNA (PMID 26378955)
- [Succimer binds to Magnetite Nanoparticles] which results in decreased expression of SLC38A2 mRNA (PMID 21641980, 23086747)
- [Succimer binds to Magnetite Nanoparticles] which results in increased expression of SLC40A1 mRNA (PMID 21641980, 23086747)
- [Succimer co-treated with Magnetite Nanoparticles] results in increased expression of SLC40A1 mRNA (PMID 26378955)
- [Succimer binds to Magnetite Nanoparticles] which results in decreased expression of SLC44A1 mRNA (PMID 21641980, 23086747)
- [Succimer binds to Magnetite Nanoparticles] which results in increased expression of SLC48A1 mRNA (PMID 21641980, 23086747)
- [Succimer binds to Magnetite Nanoparticles] which results in increased expression of SLC4A7 mRNA (PMID 21641980)
- [Succimer binds to Magnetite Nanoparticles] which results in decreased expression of SLC5A3 mRNA (PMID 21641980, 23086747)
- [Succimer binds to Magnetite Nanoparticles] which results in decreased expression of SLC6A12 mRNA (PMID 21641980, 23086747)
- [Succimer binds to Magnetite Nanoparticles] which results in decreased expression of SLC6A13 mRNA (PMID 21641980, 23086747)
- [Succimer binds to Magnetite Nanoparticles] which results in increased expression of SLC7A11 mRNA (PMID 21641980)
- [Succimer co-treated with Magnetite Nanoparticles] results in increased expression of SLC7A11 mRNA (PMID 26378955)
- [Succimer binds to Magnetite Nanoparticles] which results in increased expression of SLC9B2 mRNA (PMID 21641980)
- [Succimer binds to Magnetite Nanoparticles] which results in decreased expression of SLCO4A1 mRNA (PMID 21641980, 23086747)
- [Succimer binds to Magnetite Nanoparticles] which results in decreased expression of SLF1 mRNA (PMID 21641980)
- [Succimer binds to Magnetite Nanoparticles] which results in increased expression of SLFN2 mRNA (PMID 21641980)
- [Succimer binds to Magnetite Nanoparticles] which results in decreased expression of SLFN9 mRNA (PMID 21641980)
- [Succimer binds to Magnetite Nanoparticles] which results in increased expression of SLPI mRNA (PMID 21641980)
- [Succimer binds to Magnetite Nanoparticles] which results in decreased expression of SLTM mRNA (PMID 21641980)
- [Succimer binds to Magnetite Nanoparticles] which results in decreased expression of SMAD6 mRNA (PMID 21641980)
- [Succimer co-treated with Magnetite Nanoparticles] results in decreased expression of SMAD6 mRNA (PMID 26378955)
- [Succimer binds to Magnetite Nanoparticles] which results in decreased expression of SMC2 mRNA (PMID 21641980)
- [Succimer binds to Magnetite Nanoparticles] which results in decreased expression of SMC6 mRNA (PMID 21641980)
- [Succimer co-treated with Magnetite Nanoparticles] results in decreased expression of SMG1 mRNA (PMID 26378955)
- [Succimer binds to Magnetite Nanoparticles] which results in decreased expression of SMPD4 mRNA (PMID 21641980)
- [Succimer co-treated with Magnetite Nanoparticles] results in decreased expression of SMPD4 mRNA (PMID 26378955)
- [Succimer binds to Magnetite Nanoparticles] which results in increased expression of SMYD4 mRNA (PMID 21641980)
- [Succimer co-treated with Magnetite Nanoparticles] results in increased expression of SMYD4 mRNA (PMID 26378955)
- [Succimer binds to Magnetite Nanoparticles] which results in decreased expression of SNHG1 mRNA (PMID 21641980)
- [Succimer binds to Magnetite Nanoparticles] which results in increased expression of SNORD123 mRNA (PMID 21641980)
- [Succimer binds to Magnetite Nanoparticles] which results in decreased expression of SNTA1 mRNA (PMID 21641980)
- [Succimer co-treated with Magnetite Nanoparticles] results in decreased expression of SNTA1 mRNA (PMID 26378955)
- [Succimer binds to Magnetite Nanoparticles] which results in decreased expression of SNX24 mRNA (PMID 21641980)
- [Succimer binds to Magnetite Nanoparticles] which results in decreased expression of SOAT1 mRNA (PMID 21641980)
- [Succimer binds to Magnetite Nanoparticles] which results in increased expression of SOCS3 mRNA (PMID 21641980)
- [Succimer co-treated with Magnetite Nanoparticles] results in increased expression of SORBS2 mRNA (PMID 26378955)
- [Succimer co-treated with Magnetite Nanoparticles] results in decreased expression of SORD mRNA (PMID 26378955)
- [Succimer co-treated with Magnetite Nanoparticles] results in decreased expression of SORL1 mRNA (PMID 26378955)
- [Succimer binds to Magnetite Nanoparticles] which results in decreased expression of SPAG9 mRNA (PMID 21641980)
- [Succimer binds to Magnetite Nanoparticles] which results in decreased expression of SPATA13 mRNA (PMID 21641980)
- [Succimer binds to Magnetite Nanoparticles] which results in decreased expression of SPDL1 mRNA (PMID 21641980)
- [Succimer binds to Magnetite Nanoparticles] which results in increased expression of SQOR mRNA (PMID 21641980)
- [Succimer binds to Magnetite Nanoparticles] which results in increased expression of SQSTM1 mRNA (PMID 21641980)
- [Succimer co-treated with Magnetite Nanoparticles] results in increased expression of SQSTM1 mRNA (PMID 26378955)
- [Succimer binds to Magnetite Nanoparticles] which results in increased expression of SRC mRNA (PMID 21641980)
- [Succimer co-treated with Magnetite Nanoparticles] results in increased expression of SRC mRNA (PMID 26378955)
- [Succimer binds to Magnetite Nanoparticles] which results in decreased expression of SREK1 mRNA (PMID 21641980)
- [Succimer binds to Magnetite Nanoparticles] which results in decreased expression of SRPK2 mRNA (PMID 21641980)
- [Succimer binds to Magnetite Nanoparticles] which results in decreased expression of SRSF10 mRNA (PMID 21641980)
- [Succimer binds to Magnetite Nanoparticles] which results in decreased expression of SRSF7 mRNA (PMID 21641980)
- [Succimer binds to Magnetite Nanoparticles] which results in increased expression of SRXN1 mRNA (PMID 21641980)
- [Succimer binds to Magnetite Nanoparticles] which results in decreased expression of SSB mRNA (PMID 21641980)
- [Succimer binds to Magnetite Nanoparticles] which results in decreased expression of SSR1 mRNA (PMID 21641980)
- [Succimer co-treated with Magnetite Nanoparticles] results in increased expression of ST18 mRNA (PMID 26378955)
- [Succimer binds to Magnetite Nanoparticles] which results in increased expression of ST3GAL1 mRNA (PMID 21641980)
- [Succimer co-treated with Magnetite Nanoparticles] results in increased expression of ST3GAL1 mRNA (PMID 26378955)
- [Succimer binds to Magnetite Nanoparticles] which results in increased expression of ST3GAL6 mRNA (PMID 21641980)
- [Succimer binds to Magnetite Nanoparticles] which results in decreased expression of ST6GAL1 mRNA (PMID 21641980)
- [Succimer binds to Magnetite Nanoparticles] which results in decreased expression of ST8SIA4 mRNA (PMID 21641980)
- [Succimer co-treated with Magnetite Nanoparticles] results in increased expression of STAC2 mRNA (PMID 26378955)
- [Succimer binds to Magnetite Nanoparticles] which results in decreased expression of STARD4 mRNA (PMID 21641980)
- [Succimer binds to Magnetite Nanoparticles] which results in decreased expression of STARD9 mRNA (PMID 21641980)
- [Succimer binds to Magnetite Nanoparticles] which results in decreased expression of STC2 mRNA (PMID 21641980)
- [Succimer co-treated with Magnetite Nanoparticles] results in increased expression of STEAP4 mRNA (PMID 26378955)
- [Succimer co-treated with Magnetite Nanoparticles] results in increased expression of STK26 mRNA (PMID 26378955)
- [Succimer binds to Magnetite Nanoparticles] which results in decreased expression of STRN3 mRNA (PMID 21641980)
- [Succimer binds to Magnetite Nanoparticles] which results in increased expression of STX11 mRNA (PMID 21641980)
- [Succimer binds to Magnetite Nanoparticles] which results in decreased expression of STXBP4 mRNA (PMID 21641980)
- [Succimer binds to Magnetite Nanoparticles] which results in decreased expression of STXBP5 mRNA (PMID 21641980)
- [Succimer binds to Magnetite Nanoparticles] which results in decreased expression of SULF2 mRNA (PMID 21641980)
- [Succimer co-treated with Magnetite Nanoparticles] results in decreased expression of SULF2 mRNA (PMID 26378955)
- [Succimer binds to Magnetite Nanoparticles] which results in decreased expression of SUV39H2 mRNA (PMID 21641980)
- [Succimer co-treated with Magnetite Nanoparticles] results in decreased expression of SUV39H2 mRNA (PMID 26378955)
- [Succimer binds to Magnetite Nanoparticles] which results in decreased expression of SUZ12 mRNA (PMID 21641980)
- [Succimer co-treated with Magnetite Nanoparticles] results in decreased expression of SUZ12 mRNA (PMID 26378955)
- [Succimer binds to Magnetite Nanoparticles] which results in increased expression of SYN1 mRNA (PMID 21641980)
- [Succimer binds to Magnetite Nanoparticles] which results in decreased expression of SYNCRIP mRNA (PMID 21641980)
- [Succimer binds to Magnetite Nanoparticles] which results in decreased expression of TAF15 mRNA (PMID 21641980)
- [Succimer binds to Magnetite Nanoparticles] which results in decreased expression of TAF1D mRNA (PMID 21641980)
- [Succimer co-treated with Magnetite Nanoparticles] results in increased expression of TAFA3 mRNA (PMID 26378955)
- [Succimer binds to Magnetite Nanoparticles] which results in increased expression of TAP1 mRNA (PMID 21641980)
- [Succimer binds to Magnetite Nanoparticles] which results in decreased expression of TARDBP mRNA (PMID 21641980)
- [Succimer binds to Magnetite Nanoparticles] which results in decreased expression of TBC1D4 mRNA (PMID 21641980)
